UMP biosynthesis via salvage pathway in Ureaplasma urealyticum serovar 10 (strain ATCC 33699 / Western)

Class: Pyrimidine metabolism

Sub-pathway: UMP from uracil
Step 1 of 1: Uracil phosphoribosyltransferase, gene upp (UUR10_0130), UniProt B5ZAU8, EC 2.4.2.9
  UMP + diphosphate = 5-phospho-alpha-D-ribose 1-diphosphate + uracil [RHEA:13017]
  Cofactors: Mg(2+)
  Regulation: Allosterically activated by GTP.
  Function: Catalyzes the conversion of uracil and 5-phospho-alpha-D-ribose 1-diphosphate (PRPP) to UMP and diphosphate.
  Evidence for the pathway: by sequence model

Sub-pathway: UMP from uridine
Step 1 of 1: Uridine kinase, gene udk (UUR10_0339), UniProt B5ZBE2, EC 2.7.1.48
  uridine + ATP = UMP + ADP + H(+) [RHEA:16825]
  cytidine + ATP = CMP + ADP + H(+) [RHEA:24674]
  Location: Cytoplasm
  Evidence for the pathway: by sequence model
